MNXR184160: reaction in the MetaNetX namespace

Reaction: a stearoyl-[acp] (MNXM6439) + 1-octadecanoyl-sn-glycero-3-phosphate (MNXM734212) = 1,2-dioctadecanoyl-sn-glycero-3-phosphate (MNXM737490) + ACP (MNXM740696)
Not balanced or not checked.
Compounds:
- a stearoyl-[acp] (MNXM6439; metacycM:Stearoyl-ACPs), C32H59N3O9PS*2, charge -1, SMILES [*]N[C@@H](COP(=O)([O-])OCC(C)(C)[C@@H](O)C(=O)NCCC(=O)NCCSC(=O)CCCCCCCCCCCCCCCCC)C([*])=O
- 1-octadecanoyl-sn-glycero-3-phosphate (MNXM734212; chebi:74565), C21H41O7P, charge -2, SMILES CCCCCCCCCCCCCCCCCC(=O)OC[C@@H](O)COP(=O)([O-])[O-]
- 1,2-dioctadecanoyl-sn-glycero-3-phosphate (MNXM737490; chebi:82921), C39H75O8P, charge -2, SMILES CCCCCCCCCCCCCCCCCC(=O)OC[C@H](COP(=O)([O-])[O-])OC(=O)CCCCCCCCCCCCCCCCC
- ACP (MNXM740696; seedM:cpd11493)

The same reaction in each source database:
- ModelSEED rxn41635: Stearoyl-[acyl-carrier protein] + 1-octadecanoyl-sn-glycerol 3-phosphate = ACP + distearoyl phosphatidate
